Isopentenyl diphosphate biosynthesis via DXP pathway in Erythrobacter litoralis (strain HTCC2594)

Class: Isoprenoid biosynthesis

Sub-pathway: isopentenyl diphosphate from 1-deoxy-D-xylulose 5-phosphate
Step 2 of 6: Bifunctional enzyme IspD/IspF, gene ispDF (ELI_06290), UniProt Q2NAE1, EC 2.7.7.60, 4.6.1.12
  2-C-methyl-D-erythritol 4-phosphate + CTP + H(+) = 4-CDP-2-C-methyl-D-erythritol + diphosphate [RHEA:13429]
  4-CDP-2-C-methyl-D-erythritol 2-phosphate = 2-C-methyl-D-erythritol 2,4-cyclic diphosphate + CMP [RHEA:23864]
  Cofactors: a divalent metal cation
  Evidence for the pathway: by sequence model
Step 3 of 6: 4-diphosphocytidyl-2-C-methyl-D-erythritol kinase, gene ispE (ELI_06920), UniProt Q2NA15, EC 2.7.1.148
  4-CDP-2-C-methyl-D-erythritol + ATP = 4-CDP-2-C-methyl-D-erythritol 2-phosphate + ADP + H(+) [RHEA:18437]
  Evidence for the pathway: by sequence model
Step 4 of 6: Bifunctional enzyme IspD/IspF, gene ispDF (ELI_06290), UniProt Q2NAE1, EC 2.7.7.60, 4.6.1.12
  2-C-methyl-D-erythritol 4-phosphate + CTP + H(+) = 4-CDP-2-C-methyl-D-erythritol + diphosphate [RHEA:13429]
  4-CDP-2-C-methyl-D-erythritol 2-phosphate = 2-C-methyl-D-erythritol 2,4-cyclic diphosphate + CMP [RHEA:23864]
  Cofactors: a divalent metal cation
  Function: Bifunctional enzyme that catalyzes the formation of 4-diphosphocytidyl-2-C-methyl-D-erythritol from CTP and 2-C-methyl-D-erythritol 4-phosphate (MEP) (IspD), and catalyzes the conversion of 4-diphosphocytidyl-2-C-methyl-D-erythritol 2-phosphate (CDP-ME2P) to 2-C-methyl-D-erythritol 2,4-cyclodiphosphate (ME-CPP) with a corresponding release of cytidine 5-monophosphate (CMP) (IspF).
  Evidence for the pathway: by sequence model
